Pathway figure: Depiction of the systematic procedure to study drug resistance in MM
Paper: Characterization of p38 MAPK isoforms for drug resistance study using systems biology approach. Huiming Peng, et al. Bioinformatics. 2014 Jul 1;30(13):1899-1907. PMC4071201, F1
Text mining of the figure suggests these Homo sapiens genes: TGFA, IGF1, TLR4, EGFR, TRAF6, IRS1, TRAF2, GRB2, PDK1, MAP3K1, MAP3K7, MTOR, BAX

Caption: Depiction of the systematic procedure to study drug resistance in MM. (A) The developed systems biology approach consisting of four steps. (B) The generic signaling pathway obtained from LC-MS. Arrows represent stimulation and hammerheads represent inhibition. (C) The refined signaling pathway obtained from the generic signaling pathway and used to build the ODE model. The boxes highlighted in gray show the concentrations of phosphorylated/active proteins were measured
